L-proline biosynthesis in Bacillus subtilis (strain 168)

Class: Amino-acid biosynthesis

Sub-pathway: L-glutamate 5-semialdehyde from L-glutamate
Step 1 of 2: Glutamate 5-kinase 1, gene proB (BSU13120), UniProt P39820, EC 2.7.2.11
  L-glutamate + ATP = L-glutamyl 5-phosphate + ADP [RHEA:14877]
  Location: Cytoplasm
  Function: Catalyzes the transfer of a phosphate group to glutamate to form L-glutamate 5-phosphate.
  Evidence for the pathway: by sequence model
Step 1 of 2: Glutamate 5-kinase 2, gene proJ (BSU18470), UniProt O07509, EC 2.7.2.11
  L-glutamate + ATP = L-glutamyl 5-phosphate + ADP [RHEA:14877]
  Location: Cytoplasm
  Evidence for the pathway: by sequence model
Step 2 of 2: Gamma-glutamyl phosphate reductase, gene proA (BSU13130), UniProt P39821, EC 1.2.1.41
  L-glutamate 5-semialdehyde + phosphate + NADP(+) = L-glutamyl 5-phosphate + NADPH + H(+) [RHEA:19541]
  Location: Cytoplasm
  Function: Catalyzes the NADPH-dependent reduction of L-glutamate 5-phosphate into L-glutamate 5-semialdehyde and phosphate. The product spontaneously undergoes cyclization to form 1-pyrroline-5-carboxylate.
  Evidence for the pathway: by sequence model

Sub-pathway: L-glutamate 5-semialdehyde from L-ornithine
Step 1 of 1: Ornithine aminotransferase, gene rocD (BSU40340), UniProt P38021, EC 2.6.1.13
  a 2-oxocarboxylate + L-ornithine = L-glutamate 5-semialdehyde + an L-alpha-amino acid [RHEA:13877] PMID:7540694
  Cofactors: pyridoxal 5'-phosphate
  Location: Cytoplasm
  Function: Catalyzes the interconversion of ornithine to glutamate semialdehyde.

Sub-pathway: L-proline from L-glutamate 5-semialdehyde
Step 1 of 1: Pyrroline-5-carboxylate reductase 3, gene proG (BSU12910), UniProt Q00777, EC 1.5.1.2
  L-proline + NADP(+) = (S)-1-pyrroline-5-carboxylate + NADPH + 2 H(+) [RHEA:14109]
  L-proline + NAD(+) = (S)-1-pyrroline-5-carboxylate + NADH + 2 H(+) [RHEA:14105]
  Location: Cytoplasm
  Function: Catalyzes the reduction of 1-pyrroline-5-carboxylate (PCA) to L-proline.
  Evidence for the pathway: experimental (PMID:11418582)
Step 1 of 1: Pyrroline-5-carboxylate reductase 1, gene proH (BSU18480), UniProt P0CI77, EC 1.5.1.2
  L-proline + NADP(+) = (S)-1-pyrroline-5-carboxylate + NADPH + 2 H(+) [RHEA:14109]
  L-proline + NAD(+) = (S)-1-pyrroline-5-carboxylate + NADH + 2 H(+) [RHEA:14105]
  Location: Cytoplasm
  Evidence for the pathway: experimental (PMID:11418582)
Step 1 of 1: Pyrroline-5-carboxylate reductase 2, gene proI (BSU23800), UniProt P54552, EC 1.5.1.2
  L-proline + NADP(+) = (S)-1-pyrroline-5-carboxylate + NADPH + 2 H(+) [RHEA:14109]
  L-proline + NAD(+) = (S)-1-pyrroline-5-carboxylate + NADH + 2 H(+) [RHEA:14105]
  Location: Cytoplasm
  Function: Catalyzes the reduction of 1-pyrroline-5-carboxylate (PCA) to L-proline.
  Evidence for the pathway: experimental (PMID:11418582)
